Organism: Methanosphaerula palustris (strain ATCC BAA-1556 / DSM 19958 / E1-9c)

Member: Cysteate synthase, gene Mpal_2734, UniProt B8GFW4, EC 2.5.1.76
  O-phospho-L-serine + sulfite + H(+) = L-cysteate + phosphate [RHEA:26486]
  Cofactors: pyridoxal 5'-phosphate
  Function: Specifically catalyzes the beta-elimination of phosphate from L-phosphoserine and the beta-addition of sulfite to the dehydroalanine intermediate to produce L-cysteate.
  Evidence for the pathway: by sequence model

Pathway: coenzyme M biosynthesis (cofactor biosynthesis) in Methanosphaerula palustris (strain ATCC BAA-1556 / DSM 19958 / E1-9c).
